The Simian Virus 5 (Parainfluenza Virus 5) SH (SV5-SH) Family (TC 1.A.103)

Transporter Classification Database family. Class 1: Channels/Pores; subclass 1.A: α-Type Channels. 2 transport systems.

1.A.103.1.1  The Parainfluenza Virus 5 (Simian Virus 5) viroporin, SH, of 44 aas and 1 C-terminal TMS. Transports monovalent cations (Hyser and Estes 2015).
  Example: SH of Parainfluenza Virus 5 (Simian Virus 5)
  Substrates: monoatomic monocation
  Protein: SH (P07577) - Small hydrophobic protein - Parainfluenza virus 5 (strain W3) (PIV5) (Simian virus 5) - 1 TMS - Virion membrane / Single-pass type II membrane protein

1.A.103.1.2  SH protein of 44 aas and 1 C-terminal TMS. Transports monovalent cations (Hyser and Estes 2015).
  Example: SH of Parainfluenza Virus 5
  Substrates: monoatomic monocation
  Protein: M1RU76 - Small hydrophobic protein - Parainfluenza virus 5 - 1 TMS